Relations of Homo sapiens COL1A2 in Comparative Toxicogenomics Database, through Pathway Commons
Gene-to-gene relations here were derived automatically, often by joining two papers through a shared chemical. They need not mean that one gene acts on the other.

COL1A2 has its expression controlled by ABCB4; CYP2E1; MEG3 [PMID 33895847]; NOG [PMID 27188386]; RHOA [PMID 23517783]; SMAD3 [PMID 11007770, 11114293, 11555647, 12446674, 12917425, 16025520 and 3 more]; SMAD4 [PMID 11007770, 11114293, 11555647, 12446674, 12917425, 16025520 and 3 more]; SP1 [PMID 11007770, 11114293, 11555647, 12446674, 12917425, 14603527 and 4 more]; TGFB1 [PMID 30165855, 35366062]; TGFB2.
COL1A2 has its state changed by AGL [PMID 24700805, 24802182]; AHR [PMID 8738555, 24802182]; DEK [PMID 24802182, 28558019]; ESR1 [PMID 24802182, 31520823]; FAM66C [PMID 24802182, 34418280]; FGF21 [PMID 15902306, 24802182]; G3BP1 [PMID 24802182, 35945655]; HNF1B [PMID 24802182, 32623698]; IGF1 [PMID 24802182, 29330302]; INS [PMID 3511099, 7956951, 8725009, 8895337, 9589670, 11162573 and 20 more]; KCND2 [PMID 24802182, 34418280]; LPL [PMID 20628023, 24802182]; MIR23B [PMID 24802182, 34418280]; NAT2 [PMID 24802182]; NR0B2 [PMID 22062806, 24802182]; NR1I2 [PMID 24204015, 24802182, 26616219]; NUPR1 [PMID 16822955, 24802182]; PKM [PMID 22574221, 24802182]; PON2 [PMID 16185677, 24802182]; PPARA [PMID 20404010, 24802182]; PPARG [PMID 24802182, 32623698]; RBP4 [PMID 24802182, 31228551]; RETN [PMID 14671216, 24802182]; RNASEL [PMID 24651439, 24802182]; SGK2 [PMID 24204015, 24802182].
COL1A2 has its state changed by SLC2A1 [PMID 21265952, 23615963, 24802182]; SLC5A1 [PMID 23927891, 24802182]; TGFB2; TNF [PMID 7956951, 20943792, 24802182]; YWHAZ [PMID 24802182, 35945655].
COL1A2 is affected by 17beta-estradiol [PMID 20660070, 30165855]; 2,3,7,8-tetrachlorodibenzodioxine [PMID 26377647, 36370075]; 2-(2-amino-3-methoxyphenyl)chromen-4-one [PMID 11343241]; 4,4'-sulfonyldiphenol [PMID 25912373, 30951980, 34186270, 35405288]; 5'-S-methyl-5'-thioadenosine [PMID 15983038]; 5-aza-2'-deoxycytidine [PMID 19424577]; AM-251 [PMID 27936102]; Archazolid B [PMID 25218289]; Arsenic [PMID 32525701]; Arsenic Trioxide [PMID 18922899, 20458559, 25555879]; Atractylodin [PMID 34152691]; BKM120 [PMID 36139627]; Bisphenol B [PMID 34186270]; CGP 52608 [PMID 28238834]; Calphostin C [PMID 10069557, 11343241]; Copper [PMID 20971185, 24690739]; Glucose [PMID 17199790, 24802182]; L-ascorbic acid [PMID 214345, 1323838, 2537773, 2543975, 3227018, 4346946 and 16 more]; L-ascorbic acid 2-phosphate [PMID 17306970]; LY-2157299 [PMID 35366062]; LY294002 [PMID 33895847]; N-acetyl-1,4-benzoquinone imine [PMID 28286204]; N-acetyl-L-cysteine [PMID 11710721]; Resveratrol [PMID 23557933, 24802182, 25707573]; S-(1,2-dichlorovinyl)-L-cysteine [PMID 35811015].
COL1A2 is affected by S-Adenosyl-L-methionine [PMID 15983038]; S-adenosyl-L-homocysteine [PMID 15983038]; S-butyl-DL-homocysteine (S,R)-sulfoximine [PMID 10498651]; Vitamin E [PMID 10498651]; Y-27632 [PMID 21439370, 23517783, 30682444]; Zinc deficiency [PMID 16979875]; acetaldehyde [PMID 7768510, 8294106, 8660697, 9143363, 10069557, 10729205 and 3 more]; acrylamide [PMID 22543296]; aflatoxin B1 [PMID 30157460]; aldosterone [PMID 30809271]; all-trans-retinoic acid [PMID 10729205, 15234273, 21934132, 23724009, 24977338, 34742744]; aluminium oxide [PMID 19464052]; andrographolide [PMID 29355602]; belinostat [PMID 26272509, 27188386]; bisphenol A [PMID 25181051, 25594700, 29718440, 30816183, 34186270, 37567409]; bisphenol F [PMID 34186270]; boron nitride [PMID 30644070]; cadmium atom [PMID 29741670, 37325564]; calcitriol [PMID 26485663]; crocidolite asbestos [PMID 28056339]; cyclosporin A [PMID 34681664]; cytarabine [PMID 21198554]; cytochalasin D [PMID 23517783]; dexamethasone [PMID 25047013, 25286332, 34464682]; dimethyl sulfoxide [PMID 35366062].
COL1A2 is affected by dioxygen [PMID 21439370, 22535156, 23517783]; disulfiram [PMID 24690739]; divanadium pentaoxide [PMID 17459161]; dorsomorphin [PMID 27188386]; doxorubicin [PMID 15033991, 29803840, 37062353]; entinostat [PMID 26272509, 27188386]; erastin [PMID 35234341]; ethanol [PMID 18182400]; formaldehyde [PMID 28937961]; ivermectin [PMID 32959892]; lipopolysaccharide [PMID 34152691, 35811015]; magnesium atom [PMID 10397942]; malathion [PMID 32069766]; mercury dibromide [PMID 26272509, 27188386]; methylmercury chloride [PMID 23179753, 26272509, 27188386, 28001369]; methylparaben [PMID 28382686]; nicotinamide [PMID 25707573]; nitroprusside [PMID 22543296]; ozone [PMID 16716893, 23033980]; p-chloromercuribenzoic acid [PMID 26272509, 27188386]; paclitaxel [PMID 19682730]; panobinostat [PMID 26272509, 27188386]; paracetamol [PMID 21420995, 33387578]; paraquat [PMID 34681664]; phenylmercury acetate [PMID 26272509, 27188386].
COL1A2 is affected by phenytoin [PMID 14741686]; phorbol 13-acetate 12-myristate [PMID 16979875, 18922899]; potassium dichromate [PMID 23718831]; progesterone [PMID 18070364, 18692832, 20660070, 21540246]; pyrrolidine dithiocarbamate [PMID 34152691]; selenomethylselenocysteine [PMID 18514395]; silicon dioxide [PMID 22300531, 33428986, 34843873, 36309172]; silver molecular entity [PMID 29703973]; sirolimus [PMID 11343241]; sodium arsenite [PMID 18182400, 19095001, 28370166]; sotorasib [PMID 36139627]; sunitinib [PMID 31533062]; tert-butyl hydroperoxide [PMID 15336504]; testosterone enanthate [PMID 17440010]; tetrathiomolybdate(2-) [PMID 37290678]; trametinib [PMID 36139627]; trichostatin A [PMID 24935251, 26272509, 27188386]; triclosan [PMID 31714634, 34681664]; troglitazone [PMID 17199790]; tungsten molecular entity [PMID 28666766]; valproic acid [PMID 15901671, 23179753, 24383497, 24896083, 24935251, 25979313 and 5 more]; vorinostat [PMID 26272509, 27188386]; wortmannin [PMID 11343241].
COL1A2 is in a complex with EP300; RORA.